Automatic matches of the figure's words to Homo sapiens gene names (unchecked): CDH1, RHO, S1PR2

Caption: Types of extrusion. (A) Apoptotic cell extrusion. There are two known pathways for apoptotic cells to elicit extrusion responses in their nonapoptotic neighbors. [Left side] When a cell undergoes apoptosis, it becomes hypercontractile. This contractile force is sensed by its healthy neighbors through E-cadherin which leads, in turn, to assembly of an actomyosin complex through coronin-1B. [Right side] The apoptotic cell releases S1P. S1P binds to S1P2 receptors present on the healthy neighbors of the dying cell; this ultimately activates RhoA through a signal transduction pathway that involves p115 RhoGEF. The active form of RhoA mediates assembly of actomyosin complex in the neighbors. (B) Oncogenic cell extrusion. Depending on the type of oncogene expressed, a transformed cell elicits distinct signaling pathways which potentially converge to generate biomechanical changes. Activation of the Cdc42/ROCK signaling pathway and upregulation of cytoskeletal-interacting proteins (e.g., EPLIN, paxillin, and plectin) enhance contractility in the transformed cell. Simultaneously, in the neighboring wild-type cells, activation of the RhoA/ROCK signaling pathway upregulates other cytoskeletal proteins (e.g., Filamin A, vimentin). Mechanisms triggered in both the transformed and wild-type cells display mutual coregulation.
Paper: Symmetry Breaking and Epithelial Cell Extrusion. Bageshri Naimish Nanavati, et al. Cells. 2020 Jun;9(6):1416. PMC7349681, F2
Pathway figure: Types of extrusion
